# Dihydroxyacetone phosphate acyltransferase and Alkyldihydroxyacetonephosphate synthase

Organism: Homo sapiens
Cofactors: FAD

## Subunits
Dihydroxyacetone phosphate acyltransferase (GNPAT, UniProt O15228), 2 copies, EC 2.3.1.42
Alkyldihydroxyacetonephosphate synthase, peroxisomal (AGPS, UniProt O00116), EC 2.5.1.26. 1-acyl-glycerone 3-phosphate + a long-chain alcohol = an alkyl-glycerone 3-phosphate + a long-chain acid anion

## Reactions catalysed
Eicosanoyl-CoA + Dihydroxyacetone phosphate => DHAP(18:0) + Coenzyme A
Eicosanoyl-CoA + Dihydroxyacetone phosphate + Acetyl-CoA => DHAP(18:0) + Coenzyme A
DHAP(18:0) + Octadecanol => DHAP(18:0e) + Stearic acid